Organism: Yersinia pestis (strain Pestoides F)

Sub-pathway: XMP from xanthine
Step 1 of 1: Xanthine-guanine phosphoribosyltransferase, gene gpt (YPDSF_2854), UniProt A4TPK4, EC 2.4.2.-, 2.4.2.22
  guanine + 5-phospho-alpha-D-ribose 1-diphosphate => GMP + diphosphate [RHEA:25424]
  xanthine + 5-phospho-alpha-D-ribose 1-diphosphate => XMP + diphosphate [RHEA:10800]
  hypoxanthine + 5-phospho-alpha-D-ribose 1-diphosphate => IMP + diphosphate [RHEA:17973]
  Cofactors: Mg(2+)
  Location: Cell inner membrane; Peripheral membrane protein
  Function: Purine salvage pathway enzyme that catalyzes the transfer of the ribosyl-5-phosphate group from 5-phospho-alpha-D-ribose 1-diphosphate (PRPP) to the N9 position of the 6-oxopurines guanine and xanthine to form the corresponding ribonucleotides GMP (guanosine 5'-monophosphate) and XMP (xanthosine 5'-monophosphate), with the release of PPi. To a lesser extent, also acts on hypoxanthine.
  Evidence for the pathway: by sequence model

Pathway: XMP biosynthesis via salvage pathway (purine metabolism) in Yersinia pestis (strain Pestoides F).
